Reaction: (E)-4-coumarate (MNXM1370019) + H2O (WATER) = 3-hydroxy-3-(4-hydroxyphenyl)propanoate (MNXM805517)
Mass and charge balanced.
Compounds:
- (E)-4-coumarate (MNXM1370019; chebi:12876), C9H7O3, charge -1, SMILES O=C([O-])/C=C/C1=CC=C(O)C=C1
- H2O (WATER; mnx:WATER), H2O, charge 0, SMILES [H]O[H]
- 3-hydroxy-3-(4-hydroxyphenyl)propanoate (MNXM805517; chebi:229975), C9H9O4, charge -1, SMILES O=C([O-])CC(O)C1=CC=C(O)C=C1

The same reaction in each source database:
- KEGG: 4-Coumarate + H2O <=> 3-Hydroxy-3-(4-hydroxyphenyl)propanoate
- Rhea: (E)-4-coumarate + H2O = 3-hydroxy-3-(4-hydroxyphenyl)propanoate

Names: 4-coumarate hydratase/lyase
EC numbers: 4.1.2.66 (4-coumarate hydratase/lyase)
Source identifiers: KEGG R13287, Rhea 79451
MetaNetX MNXR203035
